Data on one enzyme class from the literature (BRENDA)

Jonczyk, R.; Schmidt, H.; Osterrieder, A.; Fiesselmann, A.; Schullehner, K.; Haslbeck, M.; Sicker, D.; Hofmann, D.; Yalpani, N.; Simmons, C.; Frey, M.; Gier, A. Elucidation of the final reactions of DIMBOA-glucoside biosynthesis in maize: Characterization of Bx6 and Bx7 (2008), Plant Physiol., 146, 1053-1063.
Organisms: Zea mays
Natural substrates and products: S-adenosyl-L-methionine + (2R)-4,7-dihydroxy-3-oxo-3,4-dihydro-2H-1,4-benzoxazin-2-yl beta-D-glucopyranoside -> S-adenosyl-L-homocysteine + (2R)-4-hydroxy-7-methoxy-3-oxo-3,4-dihydro-2H-1,4-benzoxazin-2-yl beta-D-glucopyranoside
Substrates and products: the only substance that serves as a substrate for the recombinant Bx7 is TRIBOA-Glc, neither the aglucone TRIBOA nor well-known substrates of plant O-methyltransferases are efficiently converted by the enzyme. In case of quercetin, a minor activity is detected. BX7 has no catalytic activity toward phenylpropanoids and flavonoids, e.g. apigenin is no substrate; S-adenosyl-L-methionine + (2R)-4,7-dihydroxy-3-oxo-3,4-dihydro-2H-1,4-benzoxazin-2-yl beta-D-glucopyranoside -> S-adenosyl-L-homocysteine + (2R)-4-hydroxy-7-methoxy-3-oxo-3,4-dihydro-2H-1,4-benzoxazin-2-yl beta-D-glucopyranoside (conversion of (2R)-2,4,7-trihydroxy-3-oxo-3,4-dihydro-2H-1,4-benzoxazin-2-yl beta-D-glucopyranoside, TRIBOA-Glc, to DIMBOA-Glc; product: i.e. DIMBOA-Glc)
Cofactors: S-adenosyl-L-methionine
Metals and ions: Mg2+ is not required for catalysis
Inhibitors (-): 1 mM Mg2+, 1 mM EDTA, 5% ethanol, or 6% DMSO have no effect on BX7 activity
KM: steady-state kinetic constants of BX7
Function: metabolism (Bx7 catalyzes the last step in benzoxazinoid biosynthesis of maize); physiological function (Bx7 is required for biosynthesis of the benzoxazinoid pesticide 2,4-dihydroxy-7-methoxy-2H-1,4-benzoxazin-3(4H)-one, i.e. DIMBOA, that is synthesized in seedlings and stored as glucoside in maize)
Source tissue: seedling (Bx7 is highest expressed in seedling tissue)
Subunits: x * 40000, native enzyme, SDS-PAGE; peptide mapping by mass spectrometry
Molecular weight: 40000 Da (x * 40000, native enzyme, SDS-PAGE)
Cloning: DNA and amino acid sequence determination and analysis, Bx7 maps to the cluster of Bx genes on the short arm of chromosome 4, Bx7 is located 9 cM distal to the marker adh2 at position 47, phylogenetic analysis, expression as His-tagged enzyme in Escherichia coli
Purification: recombinant His-tagged enzyme from Escherichia coli by nickel affinity chromatography

Handrick, V.; Robert, C.; Ahern, K.; Zhou, S.; Machado, R.; Maag, D.; Glauser, G.; Fernandez-Penny, F.; Chandran, J.; Rodgers-Melnik, E.; Schneider, B.; Buckler, E.; Boland, W.; Gershenzon, J.; Jander, G.; Erb, M.; Koellner, T. Biosynthesis of 8-O-methylated benzoxazinoid defense compounds in maize (2016), Plant Cell, 28, 1682-1700 .
Organisms: Zea mays
Natural substrates and products: S-adenosyl-L-methionine + 2-(2,4,7-trihydroxy-8-methoxy-1,4-benzoxazin-3-one)-beta-D-glucopyranose -> S-adenosyl-L-homocysteine + 2-(2,4-dihydroxy-7,8-dimethoxy-1,4-benzoxazin-3-one)-beta-D-glucopyranose (i.e. TRIMBOA-Glc)
Substrates and products: S-adenosyl-L-methionine + 2-(2,4,7-trihydroxy-8-methoxy-1,4-benzoxazin-3-one)-beta-D-glucopyranose -> S-adenosyl-L-homocysteine + 2-(2,4-dihydroxy-7,8-dimethoxy-1,4-benzoxazin-3-one)-beta-D-glucopyranose (i.e. TRIMBOA-Glc, enzyme BX7 methylates the C-7 hydroxyl group of TRIBOA-Glc. Recombinant BX7 also accepts TRIMBOA-Glc as substrate and methylates the hydroxyl group at C-7)
Cofactors: S-adenosyl-L-methionine
Function: evolution (gene Bx7 is part of a small gene family consisting of 15 members with higher sequence similarity to each other (62 to 99%), BX7 shows high similarity to BX14); metabolism (the enzyme is involved in benzoxazinoid formation in maize, overview. A 2-oxoglutarate-dependent dioxygenase (BX13, UniProt ID A0A1P8SET2) catalyzes the conversion of 2-(2,4-dihydroxy-7-methoxy-1,4-benzoxazin-3-one)-beta-D-glucopyranose (DIMBOA-Glc) into a benzoxazinoid intermediate, 2-(2,4,7-trihydroxy-8-methoxy-1,4-benzoxazin-3-one)-beta-D-glucopyranose (TRIMBOA-Glc), by an uncommon reaction involving hydroxylation and a likely ortho-rearrangement of a methoxy group. TRIMBOA-Glc is then converted to 2-(2,4-dihydroxy-7,8-dimethoxy-1,4-benzoxazin-3-one)-beta-D-glucopyranose (DIM2BOA-Glc) by an O-methyltransferase BX7. Furthermore, an O-methyltransferase BX14 (UniProt ID A0A1P8SEU3) converts DIM2BOA-Glc to 2-(2-hydroxy-4,7,8-trimethoxy-1,4-benzoxazin-3-one)-beta-D-glucopyranose (HDM2BOA-Glc). HDM2BOA-Glc is known to be induced by biotic stresses such as pathogen infestation and insect feeding. The inducibility of HDM2BOA-Glc is associated with a stronger induction of genes Bx13 and Bx14. DIM2BOA-Glc and HDM2BOA-Glc specifically increase plant resistance against aphids)
Expression: gene Bx7 is constitutively expressed and shows no significant increase in transcript accumulation after simulated herbivory
Source tissue: leaf
Cloning: gene BX7, DNA and amino acid sequence determination and analysis, the QTL Bb3 on chromosome 4 comprises the O-methyltransferase gene Bx7, identifies by quantitative trait locus (QTL) mapping, overview, phylogenetic tree, functional recombinant expression of N-terminally His-tagged enzyme in Escherichia coli
Purification: recombinant N-terminally His-tagged enzyme from Escherichia coli by nickel affinity chromatography and gel filtration

Enzyme: EC 2.1.1.241: 2,4,7-trihydroxy-1,4-benzoxazin-3-one-glucoside 7-O-methyltransferase.
Synonyms: BENZOXAZINLESS7, BX7, O-methyltransferase BX7, OMT BX7, TRIBOA-glucoside O-methyltransferase, TRIBOA-OMT
BRENDA pathways: benzoxazinoid glucosides biosynthesis
KEGG pathways: Benzoxazinoid biosynthesis; Biosynthesis of secondary metabolites
MetaCyc pathways: 8-O-methylated benzoxazinoid glucoside biosynthesis; DIMBOA-glucoside biosynthesis
Jonczyk 2008, Names used: BENZOXAZINLESS7; BX7; TRIBOA-OMT
Handrick 2016, Protein: BX7 (B1P123)
Handrick 2016, Names used: BX7; O-methyltransferase BX7; OMT BX7; TRIBOA-glucoside O-methyltransferase (UniProt)